Ortholog: NLR family CARD domain-containing protein 4
KEGG ortholog K12805
Symbol: NLRC4, CARD12

Pathways
* NOD-like receptor signaling pathway (map04621)
* Shigellosis (map05131)
* Salmonella infection (map05132)
* Legionellosis (map05134)
* Yersinia infection (map05135)

Diseases
* NLRC4 inflammasomopathy (H01748)
* Familial cold autoinflammatory syndrome (H02159)

Functional classification
* KEGG Orthology (KO) > Brite Hierarchies > Protein families: signaling and cellular processes > Pattern recognition receptors
* Pattern recognition receptors > Cytoplasmic pattern recognition receptors > NOD-like receptors

Genes in model organisms
* Homo sapiens (human): NLRC4
* Mus musculus (house mouse): Nlrc4
* Rattus norvegicus (rat): Nlrc4

References
* Poyet JL et al. Identification of Ipaf, a human caspase-1-activating protein related to Apaf-1. J Biol Chem 276:28309-13 (2001) doi:10.1074/jbc.C100250200
